(2E,10Z,13Z,16Z,19Z,22Z,25Z)-octacosaheptaenoyl-CoA + NADPH + H(+) = (10Z,13Z,16Z,19Z,22Z,25Z)-octacosahexaenoyl-CoA + NADP(+)
Rhea reaction RHEA:39595

Left side:
- (2E,10Z,13Z,16Z,19Z,22Z,25Z)-octacosaheptaenoyl-CoA [(2E,10Z,13Z,16Z,19Z,22Z,25Z)-octacosaheptaenoyl-CoA(4−)]: CHEBI:76495; formula C49H72N7O17P3S, charge -4; SMILES CC/C=C\C/C=C\C/C=C\C/C=C\C/C=C\C/C=C\CCCCCC/C=C/C(=O)SCCNC(=O)CCNC(=O)[C@H](O)C(C)(C)COP(=O)([O-])OP(=O)([O-])OC[C@H]1O[C@@H](n2cnc3c(N)ncnc32)[C@H](O)[C@@H]1OP(=O)([O-])[O-]
- NADPH [NADPH(4−)]: CHEBI:57783; formula C21H26N7O17P3, charge -4; SMILES NC(=O)C1=CN([C@@H]2O[C@H](COP(=O)([O-])OP(=O)([O-])OC[C@H]3O[C@@H](n4cnc5c(N)ncnc54)[C@H](OP(=O)([O-])[O-])[C@@H]3O)[C@@H](O)[C@H]2O)C=CC1
- H(+) [hydron]: CHEBI:15378; formula H, charge 1; SMILES [H+]
Right side:
- (10Z,13Z,16Z,19Z,22Z,25Z)-octacosahexaenoyl-CoA [(10Z,13Z,16Z,19Z,22Z,25Z)-octacosahexaenoyl-CoA(4−)]: CHEBI:74312; formula C49H74N7O17P3S, charge -4; SMILES CC/C=C\C/C=C\C/C=C\C/C=C\C/C=C\C/C=C\CCCCCCCCC(=O)SCCNC(=O)CCNC(=O)[C@H](O)C(C)(C)COP(=O)([O-])OP(=O)([O-])OC[C@H]1O[C@@H](n2cnc3c(N)ncnc32)[C@H](O)[C@@H]1OP(=O)([O-])[O-]
- NADP(+) [NADP(3−)]: CHEBI:58349; formula C21H25N7O17P3, charge -3; SMILES NC(=O)c1ccc[n+]([C@@H]2O[C@H](COP(=O)([O-])OP(=O)([O-])OC[C@H]3O[C@@H](n4cnc5c(N)ncnc54)[C@H](OP(=O)([O-])[O-])[C@@H]3O)[C@@H](O)[C@H]2O)c1
Reaction SMILES (left to right): CC/C=C\C/C=C\C/C=C\C/C=C\C/C=C\C/C=C\CCCCCC/C=C/C(=O)SCCNC(=O)CCNC(=O)[C@H](O)C(C)(C)COP(=O)([O-])OP(=O)([O-])OC[C@H]1O[C@@H](N2C=NC3=C2N=CN=C3N)[C@H](O)[C@@H]1OP(=O)([O-])[O-].NC(=O)C1=CN([C@@H]2O[C@H](COP(=O)([O-])OP(=O)([O-])OC[C@H]3O[C@@H](N4C=NC5=C4N=CN=C5N)[C@H](OP(=O)([O-])[O-])[C@@H]3O)[C@@H](O)[C@H]2O)C=CC1.[H+]>>CC/C=C\C/C=C\C/C=C\C/C=C\C/C=C\C/C=C\CCCCCCCCC(=O)SCCNC(=O)CCNC(=O)[C@H](O)C(C)(C)COP(=O)([O-])OP(=O)([O-])OC[C@H]1O[C@@H](N2C=NC3=C2N=CN=C3N)[C@H](O)[C@@H]1OP(=O)([O-])[O-].NC(=O)C1=CC=C[N+]([C@@H]2O[C@H](COP(=O)([O-])OP(=O)([O-])OC[C@H]3O[C@@H](N4C=NC5=C4N=CN=C5N)[C@H](OP(=O)([O-])[O-])[C@@H]3O)[C@@H](O)[C@H]2O)=C1
Status: approved, chemically balanced.

Literature: PMID:12482854
